MNXR207170: reaction in the MetaNetX namespace

Reaction: 3 L-alanine (MNXM1105732) + 10 L-leucine (MNXM1106761) + L-histidine (MNXM1107769) + L-asparagine (MNXM1107821) + 5 L-proline (MNXM114) + 7 L-lysine (MNXM1364268) + 13 L-aspartate (MNXM1364497) + L-threonine (MNXM142) + 6 L-valine (MNXM199) + 3 glycine (MNXM29) + 3 L-glutamine (MNXM37) + 43 ADP (MNXM40333) + 8 L-isoleucine (MNXM728337) + 3 L-serine (MNXM737787) + L-cysteine (MNXM738068) + 5 L-methionine (MNXM738804) + L-arginine (MNXM739527) + 9 L-glutamate (MNXM741173) + 3 L-phenylalanine (MNXM741664) + 4 L-tyrosine (MNXM76) + 43 phosphate (MNXM9) = mitoApo-ACP (MNXM1563694) + 43 ATP (MNXM3) + 43 H2O (WATER)
Not balanced or not checked.
Compounds:
- L-alanine (MNXM1105732; chebi:57972), C3H7NO2, charge 0, SMILES C[C@H]([NH3+])C(=O)[O-]
- L-leucine (MNXM1106761; chebi:57427), C6H13NO2, charge 0, SMILES CC(C)C[C@H]([NH3+])C(=O)[O-]
- L-histidine (MNXM1107769; chebi:57595), C6H9N3O2, charge 0, SMILES [NH3+][C@@H](CC1=CNC=N1)C(=O)[O-]
- L-asparagine (MNXM1107821; chebi:58048), C4H8N2O3, charge 0, SMILES NC(=O)C[C@H]([NH3+])C(=O)[O-]
- L-proline (MNXM114; chebi:60039), C5H9NO2, charge 0, SMILES O=C([O-])[C@@H]1CCC[NH2+]1
- L-lysine (MNXM1364268; chebi:32551), C6H15N2O2, charge 1, SMILES [NH3+]CCCC[C@H]([NH3+])C(=O)[O-]
- L-aspartate (MNXM1364497; chebi:29991), C4H6NO4, charge -1, SMILES [NH3+][C@@H](CC(=O)[O-])C(=O)[O-]
- L-threonine (MNXM142; chebi:57926), C4H9NO3, charge 0, SMILES C[C@@H](O)[C@H]([NH3+])C(=O)[O-]
- L-valine (MNXM199; chebi:57762), C5H11NO2, charge 0, SMILES CC(C)[C@H]([NH3+])C(=O)[O-]
- glycine (MNXM29; chebi:57305), C2H5NO2, charge 0, SMILES [NH3+]CC(=O)[O-]
- L-glutamine (MNXM37; chebi:58359), C5H10N2O3, charge 0, SMILES NC(=O)CC[C@H]([NH3+])C(=O)[O-]
- ADP (MNXM40333; chebi:456216), C10H12N5O10P2, charge -3, SMILES NC1=NC=NC2=C1N=CN2[C@@H]1O[C@H](COP(=O)([O-])OP(=O)([O-])[O-])[C@@H](O)[C@H]1O
- L-isoleucine (MNXM728337; chebi:58045), C6H13NO2, charge 0, SMILES CC[C@H](C)[C@H]([NH3+])C(=O)[O-]
- L-serine (MNXM737787; chebi:33384), C3H7NO3, charge 0, SMILES [NH3+][C@@H](CO)C(=O)[O-]
- L-cysteine (MNXM738068; chebi:35235), C3H7NO2S, charge 0, SMILES [NH3+][C@@H](CS)C(=O)[O-]
- L-methionine (MNXM738804; chebi:57844), C5H11NO2S, charge 0, SMILES CSCC[C@H]([NH3+])C(=O)[O-]
- L-arginine (MNXM739527; chebi:32682), C6H15N4O2, charge 1, SMILES NC(=[NH2+])NCCC[C@H]([NH3+])C(=O)[O-]
- L-glutamate (MNXM741173; chebi:29985), C5H8NO4, charge -1, SMILES [NH3+][C@@H](CCC(=O)[O-])C(=O)[O-]
- L-phenylalanine (MNXM741664; chebi:58095), C9H11NO2, charge 0, SMILES [NH3+][C@@H](CC1=CC=CC=C1)C(=O)[O-]
- L-tyrosine (MNXM76; chebi:58315), C9H11NO3, charge 0, SMILES [NH3+][C@@H](CC1=CC=C(O)C=C1)C(=O)[O-]
- phosphate (MNXM9; chebi:43474), HO4P, charge -2, SMILES [H]OP(=O)([O-])[O-]
- mitoApo-ACP (MNXM1563694; vmhM:HC02222), COS*2, charge 0, SMILES [*]SC([*])=O
- ATP (MNXM3; chebi:30616), C10H12N5O13P3, charge -4, SMILES NC1=NC=NC2=C1N=CN2[C@@H]1O[C@H](COP(=O)([O-])OP(=O)([O-])OP(=O)([O-])[O-])[C@@H](O)[C@H]1O
- H2O (WATER; mnx:WATER), H2O, charge 0, SMILES [H]O[H]

The same reaction in each source database:
- VMH r1359: 43 Water + 43 ATP + mitoApo-ACP => 9 L-glutamate + 13 L-aspartate + 43 ADP + 43 hydrogenphosphate + 3 L-alanine + 3 Glycine + 7 L-lysine + L-arginine + L-asparagine + L-cysteine + 3 L-serine + 3 L-glutamine + 8 L-isoleucine + 10 L-leucine + 5 L-proline + 3 L-phenylalanine + 4 L-tyrosine + 6 L-valine + L-threonine + 5 L-methionine + L-histidine
